Effect of cigarette smoke on the etiology of colon carcinogenesis
Identifying Molecular Targets of Lifestyle Modifications in Colon Cancer Prevention. Molly M. Derry, et al. Front Oncol. 2013;3:119. PMC3653120, F3

Effect of cigarette smoke on the etiology of colon carcinogenesis. Cigarette smoke contains nicotine as well as numerous carcinogenic compounds that effect the initiation, promotion, and progression of colorectal cancer (CRC). These carcinogenic compounds include polycyclic aromatic hydrocarbons (PAHs), heterocyclic amines (HCAs), and aromatic amines. These compounds have the ability to induce epigenetic changes in KRAS and BRAF genes; both these genes are important in preventing the initiation of CRC. Furthermore, these carcinogenic compounds can be bioactivated via cytochrome P450 subenzyme (CYPs); this activation can result in DNA-adduct formation, potentially resulting in DNA mutations in KRAS, BRAF, and MYC if the DNA damage is not repaired. DNA repair pathways such as the base excision repair (BER) pathway can reverse the damage induced by these carcinogens through up regulation of various repair proteins such as, OGG1, APEX1/APE1, and XRCC1. Alternatively these carcinogenic compounds can be excreted from the body via glutathione S-transferases (GSTs) and/or UDP-glucuronosyltransferases (UGTs). Specific carcinogenic compounds, such as nicotine-derived nitrosamine ketone (NNK) have been shown to induce the production of ROS; these reactive intermediates can then activate numerous molecular pathways including MAPK and NFκB. The MAPK signaling cascade has numerous potential protein targets, including NFκB, AP-1, and C-myc; the activation of these pathways can further result in increased inflammatory markers such as COX-2, leading to the initiation and promotion of CRC. Additionally, NNK can activate nicotinic acetylcholine receptors (nAChRs), resulting in β-adrenaline upregulation; β-adrenaline can up regulate COX-2 levels, further leading to VEGF upregulation. Alternatively β-adrenaline can bind and activate the β-adrenaline receptor leading to cascade activation; receptor stimulation triggers ERK1/2 activation leading to up regulation of downstream targets such as, BCL-2, Bad, and AP-1. The downstream targets of the β-adrenaline receptor lead to the induction of apoptosis and further activation of metastatic proteins such as MMPs. Additionally, cigarette smoke contains nicotine which can activate multiple cell membrane receptors including, nAChRs, β-adrenaline, and EGFR. Activation of these membrane receptors leads to the up regulation of inflammatory, apoptotic, and metastatic proteins, such as COX-2, Bad, BCL-2, AP-1, and VEGF. The illustration also denotes the modulatory role of lifestyle interventions at various levels on these aberrant signaling pathways. The photographs of lifestyle interventions were sourced and adapted from http://www.freedigitalphotos.net/.

Candidate Homo sapiens genes, from OCR of the figure and alias matching: BRAF, KRAS, EGFR
